MNXR135566: R07489

Reaction: sitosterol (MNXM1371567) = stigmasterol (MNXM739074)
Not balanced or not checked.

The same reaction in each source database:
- ModelSEED rxn07320 (R07489): Sitosterol = 2 H+ + Stigmasterol
